Classical and non-classical Wnt signaling pathways
The effect of the Wnt pathway on the osteogenic differentiation of periodontal ligament stem cells in different environments. Qi Su, et al. PeerJ. 2025;13(NA). PMC11702355, F2

Wnt1, Wnt3a, and Wnt5a bind to the receptor Frizzled to activate the Dishevelled protein and inhibit the active GSK-3β, allowing beta-catenin to accumulate in the cytoplasm. Subsequently, β-catenin is transported into the nucleus and bound to TCF/LEF and LEF to form a complex, producing a typical Wnt/β-catenin pathway, which is used to regulate the transcription of Wnt target genes and participate in bone growth. Created in BioRender

Automatic matches of the figure's words to Homo sapiens gene names (unchecked): WNT11, WNT1, WNT5A, APC, CTNNB1, CCND1, MYC, MMP7
